Organism: Staphylococcus aureus (strain Mu3 / ATCC 700698)

Member: S-adenosylmethionine:tRNA ribosyltransferase-isomerase, gene queA (SAHV_1627), UniProt A7X356, EC 2.4.99.17
  7-aminomethyl-7-carbaguanosine(34) in tRNA + S-adenosyl-L-methionine = epoxyqueuosine(34) in tRNA + adenine + L-methionine + 2 H(+) [RHEA:32155]
  Location: Cytoplasm
  Function: Transfers and isomerizes the ribose moiety from AdoMet to the 7-aminomethyl group of 7-deazaguanine (preQ1-tRNA) to give epoxyqueuosine (oQ-tRNA).
  Evidence for the pathway: by sequence model
Member: NADPH-dependent 7-cyano-7-deazaguanine reductase, gene queF (SAHV_0725), UniProt A7WZL5, EC 1.7.1.13
  7-aminomethyl-7-carbaguanine + 2 NADP(+) = 7-cyano-7-carbaguanine + 2 NADPH + 3 H(+) [RHEA:13409]
  Location: Cytoplasm
  Function: Catalyzes the NADPH-dependent reduction of 7-cyano-7-deazaguanine (preQ0) to 7-aminomethyl-7-deazaguanine (preQ1).
  Evidence for the pathway: by sequence model
Member: Queuine tRNA-ribosyltransferase, gene tgt (SAHV_1626), UniProt A7X354, EC 2.4.2.29
  7-aminomethyl-7-carbaguanine + guanosine(34) in tRNA = 7-aminomethyl-7-carbaguanosine(34) in tRNA + guanine [RHEA:24104]
  Cofactors: Zn(2+)
  Evidence for the pathway: by sequence model

Pathway: tRNA-queuosine biosynthesis (trna modification) in Staphylococcus aureus (strain Mu3 / ATCC 700698).
